Curated chemical-gene interactions, Comparative Toxicogenomics Database
Organism: Danio rerio

Effects on cell and tissue processes:
- the compound inhibits the reaction [TARDBP protein mutant form results in decreased neuronal action potential], in Embryo, Nonmammalian, Motor Neurons, Neuromuscular Junction (PMID 23345247)
- the compound inhibits the reaction [TARDBP protein mutant form results in decreased swimming behavior], in Embryo, Nonmammalian (PMID 23345247)

Compound: FPL 64176 (MeSH C071658)
